Organism: Homo sapiens
Source: CellChatDB v2

Ligand -> receptor pairs (+ joins subunits):
1. TNFSF18 -> TNFRSF18 (secreted signaling; KEGG: hsa04060)

Ligand-side genes: TNFSF18 (Tumor necrosis factor ligand superfamily member 18)
Receptor genes: TNFRSF18 (Tumor necrosis factor receptor superfamily member 18)

Signalling family: GITRL signalling